Curated chemical-gene interactions, Comparative Toxicogenomics Database
Organism: Homo sapiens

Effects on cell and tissue processes:
- the compound promotes the reaction [3-(2'-deoxy-beta-D-erythro-pentofuranosyl)pyrimido(1,2-alpha)purin-10(3H)-one results in increased DNA modification], in Colon, Cell Line, Tumor, Mitochondria, Chromosomes (PMID 29438559)

Compound: 9-(3-oxoprop-1-enyl)adenine (MeSH C085912)
